MNXR191615: reaction in the MetaNetX namespace

Reaction: L-dehydroascorbate (MNXM1108063) + andiconin (MNXM1368224) + CO2 (MNXM13) + succinate (MNXM25) + H2O (WATER) = preandiloid C (MNXM1368240) + 2-oxoglutarate (MNXM1368744) + L-ascorbate (MNXM727871) + O2 (MNXM735438)
Mass and charge balanced.
Compounds:
- L-dehydroascorbate (MNXM1108063; chebi:58539), C6H5O6, charge -1, SMILES O=C1O[C-]([C@@H](O)CO)C(=O)C1=O
- andiconin (MNXM1368224; metacycM:CPD-17336), C25H30O5, charge 0, SMILES CC1(C)C(=O)C=C[C@@]2(C)[C@H]1CC[C@@]13C[C@@]4(C)C(=O)[C@@H]5C(=O)OC[C@]51[C@@](C)(C[C@@H]23)C4=O
- CO2 (MNXM13; chebi:16526), CO2, charge 0, SMILES O=C=O
- succinate (MNXM25; chebi:30031), C4H4O4, charge -2, SMILES O=C([O-])CCC(=O)[O-]
- H2O (WATER; mnx:WATER), H2O, charge 0, SMILES [H]O[H]
- preandiloid C (MNXM1368240; chebi:232434), C25H30O5, charge 0, SMILES CC1=C2O[C@@]3(C)CC[C@H]4C(C)(C)C(=O)C=C[C@]4(C)[C@@H]3C[C@]2(C)C2=C(C(=O)OC2)C1=O
- 2-oxoglutarate (MNXM1368744; chebi:16810), C5H4O5, charge -2, SMILES O=C([O-])CCC(=O)C(=O)[O-]
- L-ascorbate (MNXM727871; chebi:38290), C6H7O6, charge -1, SMILES O=C1O[C@H]([C@@H](O)CO)C([O-])=C1O
- O2 (MNXM735438; chebi:15379), O2, charge 0, SMILES O=O
EC numbers: 1.14.20

The same reaction in each source database:
- MetaCyc RXN-16086: preandiloid C + 2-oxoglutarate + L-ascorbate + dioxygen => andiconin + succinate + CO2 + dehydroascorbate + H2O
- Rhea 82635: preandiloid C + L-ascorbate + 2-oxoglutarate + O2 = andiconine + L-dehydroascorbate + succinate + CO2 + H2O
